Automatic matches of the figure's words to Homo sapiens gene names (unchecked): GSK3B, MTOR, BAD, CCND1

Caption: Schematic representation of the activated PI3K-AKT pathway and its downstream effectors that contribute to the tumorigenesis of TSHomas in TRβPV/PV mice. Aberrant activation of the PI3K-AKT-mTOR-p70S6Kpathway in pituitaries of TRβPV/PV mice increases protein synthesis and cell growth. AKT decreases cyclin D1 degradation by inhibiting GSK-3β activity through phosphorylation (). AKT also inhibits cell apoptosis through phosphorylation of BAD and FoxO3a. Phosphorylated BAD is incapable of inhibiting the activity of antiapoptotic protein Bcl-2 (,). Similar to the phosphorylated BAD, phosphorylated FoxO3a is retained in cytoplasm and thus is incapable of activating the expression of the proapoptotic protein Bim (). All these processes are reversed by LY294002 in vivo by deactivating the PI3K-AKT signaling pathway. By decreasing the subsequent phosphorylation events after the AKT activation, LY ultimately reduces tumor growth by inhibiting cell proliferation and promoting apoptosis in TSHomas of TRβPV/PV mice.
Paper: Activation of Phosphatidylinositol 3-Kinase Signaling Promotes Aberrant Pituitary Growth in a Mouse Model of Thyroid-Stimulating Hormone-Secreting Pituitary Tumors. Changxue Lu, et al. Endocrinology. 2008 Jul;149(7):3339-3345. PMC2453100, F7
Pathway figure: The activated PI3K-AKT pathway and its downstream effectors that contribute to the tumorigenesis of TSHomas in TRBPV/PV mice
